adenylylcoelenterazine disulfonate (cpd33113) in ModelSEED biochemistry

formula C36H30N8O15PS2, charge -3, mass 909.771; SMILES Nc1ncnc2c1ncn2[C@@H]1O[C@H](COP(=O)([O-])Oc2c(Cc3ccc(OS(=O)(=O)[O-])cc3)nc3c(Cc4ccccc4)nc(-c4ccc(OS(=O)(=O)[O-])cc4)cn23)[C@@H](O)[C@H]1O; InChIKey PNHDPLVXOCIMIE-RLRJIRQBSA-K

Synonyms: coelenterazine disulfonate adenylate

MetaCyc CPD-20237

Formed in:
- ATP + Watasenia luciferin => PPi + adenylylcoelenterazine disulfonate (rxn45913)
Consumed in:
- H2O + O2 + adenylylcoelenterazine disulfonate => AMP + H+ + coelenterazine disulfonate dioxetanone (rxn44729)